sulprostone
Mus musculus, Comparative Toxicogenomics Database, MeSH C016767

Sulprostone results in decreased expression of mRNA:
- Pklr (PMID 10357836)

Interactions in context:
- sulprostone binds to and results in increased activity of PTGER3 protein (PMID 10357836)
